Sarma2012 - Interaction topologies of MAPK cascade (M2_K1_PSEQ) (BioModels MODEL1204280006)

Publication: PMID 22748295

Sarma2012 - Interaction topologies of MAPK cascade (M2_K1_PSEQ)
The paper presents the various interaction topologies between the kinases and phosphatases of MAPK cascade. They are represented as M1, M2, M3 and M4. The kinases of the cascades are MKKK, MKK and MK, and Phos1, Phos2 and Phos3 are phosphatases of the system. All three kinases in a M1 type network have specific phosphatases Phos1, Phos2 and Phos3 for the dephosphorylation process. In a M2 type system, kinases MKKK and MKK are dephosphorylated by Phos1 and MK is dephosphorylated by Phos2. The architecture of system like M3 is such that MKKK gets dephosphorylated by Phos1, whereas Phos2 dephosphorylates both MKK and MK. Finally, the MAPK cascade exhibiting more complex design of interaction such as M4 is such that MKKK and MKK are dephosphorylated by Phos1 whereas MKK and MK are dephosphorylated by Phos2. In addition, as it is plausible that the kinases can sequester their respective phosphatases by binding to them, this is considered in the design of the systems (PSEQ-sequestrated system; USEQ-Unsequestrated system). The robustness of different interaction designs of the systems is checked, considering both MichaelisMenten type kinetics (K1) and elementary mass action kinetics (K2). In the living systems, the MAPK cascade transmit both short and long duration signals where short duration signals trigger proliferation and long duration signals trigger cell differentiation. These signal variants are considered to interpret the systems behaviour. It is also tested how the robustness and signal response behaviour of K2 models are affected when K2 assumes quasi steady state (QSS). The combinations of the above variants resulted in 40 models (MODEL1204280001-40). All these 40 models are available from BioModels Database .
Models that correspond to type M4 with mass-action kinetics K2, in four condition 1) USEQ [ MODEL1204280020 - M4_K2_USEQ], 2) PSEQ [ MODEL1204280024 - M4_K2_PSEQ], 3) QSS_USEQ [ MODEL1204280036 - M4_K2_QSS_USEQ] and 4) QSS_PSEQ [ MODEL1204280040 - M4_K2_QSS_PSEQ] are available from the curated branch. The remaining 36 models can be accessed from the non-curated branch.
This model [ MODEL1204280006 - M2_K1_PSEQ] correspond to type M2 with MichaelisMenton type kinetics K1, in USEQ (Unsequestrated ) condition. This model can accessed from the non-curated branch of BioModels Database .
This model is described in the article:
Different designs of kinase-phosphatase interactions and phosphatase sequestration shapes the robustness and signal flow in the MAPK cascade.
Sarma U, Ghosh I.
BMC Syst Biol. 2012 Jul 2;6(1):82.
Abstract:
ABSTRACT:
BACKGROUND: The three layer mitogen activated protein kinase (MAPK) signaling cascade exhibits different designs of interactions between its kinases and phosphatases. While the sequential interactions between the three kinases of the cascade are tightly preserved, the phosphatases of the cascade, such as MKP3 and PP2A, exhibit relatively diverse interactions with their substrate kinases. Additionally, the kinases of the MAPK cascade can also sequester their phosphatases. Thus, each topologically distinct interaction design of kinases and phosphatases could exhibit unique signal processing characteristics, and the presence of phosphatase sequestration may lead to further fine tuning of the propagated signal. RESULTS:
We have built four models of the MAPK cascade, each model with identical kinase-kinase interactions but unique kinases-phosphatases interactions. Our simulations unravelled that MAPK cascade's robustness to external perturbations is a function of nature of interaction between its kinases and phosphatases. The cascade's output robustness was enhanced when phosphatases were sequestrated by their target kinases. We uncovered a novel implicit/hidden negative feedback loop from the phosphatase MKP3 to its upstream kinase Raf-1, in a cascade resembling the B cell MAPK cascade. Notably, strength of the feedback loop was reciprocal to the strength of phosphatases' sequestration and stronger sequestration abolished the feedback loop completely. An experimental method to verify the presence of the feedback loop is also proposed. We further showed, when the models were activated by transient signal, memory (total time taken by the cascade output to reach its unstimulated level after removal of signal) of a cascade was determined by the specific designs of interaction among its kinases and phosphatases. CONCLUSIONS:
Differences in interaction designs among the kinases and phosphatases can differentially shape the robustness and signal response behaviour of the MAPK cascade and phosphatase sequestration dramatically enhances the robustness to perturbations in each of the cascade. An implicit negative feedback loop was uncovered from our analysis and we found that strength of the negative feedback loop is reciprocally related to the strength of phosphatase sequestration. Duration of output phosphorylation in response to a transient signal was also found to be determined by the individual cascade's kinase-phosphatase interaction design.

Compartments: compartment (size 1)

Species
- MKKK: symbol species_1; initial 300
- MKKK_P: symbol species_2; initial 0
- MKK: symbol species_3; initial 1200
- MKK_P: symbol species_4; initial 0
- MKK_PP: symbol species_5; initial 0
- MK: symbol species_6; initial 1200
- MK_P: symbol species_7; initial 0
- MK_PP: symbol species_8; initial 0
- P1: symbol species_9; initial 100
- P3: symbol species_11; initial 200
- Sig: symbol species_10; initial 10

Reactions
1. 1: MKKK => MKKK_P
   modifiers: Sig (raises the rate), MKKK
   rate = compartment_1 * function_1(species_1, parameter_1, species_10, k1)
   with k1 = 0.2
2. 2: MKKK_P => MKKK
   modifiers: P1 (raises the rate), MKK, MKK_P (lowers the rate), MK_PP (lowers the rate), MKKK, MKKK_P
   rate = compartment_1 * function_2(species_2, parameter_2, k2, species_9, species_3, species_4, species_8, species_1, parameter_11, parameter_5, parameter_6)
   with k2 = 0.01
3. 3: MKK => MKK_P
   modifiers: MKKK_P (raises the rate), MKK_P, MKK
   rate = compartment_1 * function_3(k3, species_2, species_3, parameter_3, species_4, parameter_4)
   with k3 = 0.1
4. 4: MKK_P => MKK_PP
   modifiers: MKKK_P (raises the rate), MKK (lowers the rate), MKK_P
   rate = compartment_1 * function_4(k4, species_2, species_4, parameter_4, species_3, parameter_3)
   with k4 = 0.1
5. 5: MKK_PP => MKK_P
   modifiers: MKK_P, MKK, MKKK_P (lowers the rate), P1 (raises the rate), MKKK, MKK_PP
   rate = compartment_1 * function_5(k5, species_5, parameter_5, species_4, species_3, species_2, species_9, parameter_2, species_1, parameter_11, parameter_6)
   with k5 = 0.1
6. 6: MKK_P => MKK
   modifiers: MKK_PP (lowers the rate), MKK, MKKK_P (lowers the rate), P1 (raises the rate), MKKK, MKK_P
   rate = compartment_1 * function_6(k6, species_4, parameter_6, species_5, species_3, species_2, species_9, parameter_2, species_1, parameter_11, parameter_5)
   with k6 = 0.1
7. 7: MK => MK_P
   modifiers: MKK_PP (raises the rate), MK_P, MK
   rate = compartment_1 * function_7(k7, species_5, species_6, parameter_7, species_7, parameter_8)
   with k7 = 0.1
8. 8: MK_P => MK_PP
   modifiers: MKK_PP (raises the rate), MK (lowers the rate), MK_P
   rate = compartment_1 * function_8(k7, species_5, species_7, parameter_8, species_6, parameter_7)
   with k7 = 0.1
9. 9: MK_PP => MK_P
   modifiers: MK_P, MK, P3 (raises the rate), MK_PP
   rate = compartment_1 * function_9(k9, species_8, parameter_9, species_7, species_6, species_11, parameter_10, parameter_12)
   with k9 = 0.1
10. 10: MK_P => MK
   modifiers: MK_PP (lowers the rate), MK, P3 (raises the rate), MK_P
   rate = compartment_1 * function_10(k10, species_7, parameter_10, species_8, species_6, species_11, parameter_9, parameter_12)
   with k10 = 0.1

Functions
- function_10(k10, MK_P, K10, MK_PP, MK, P3, K9, Kse2) = k10 * P3 * MK_P / K10 / (1 + MK_PP / K9 + MK_P / K10 + MK / Kse2)
- function_1(MKKK, K1, Sig, k1) = Sig * k1 * MKKK / (K1 + MKKK)
- function_2(MKKK_P, K2, k2, P1, MKK, MKK_P, MKK_PP, MKKK, Kse1, K5, K6) = k2 * P1 * MKKK_P / K2 / (1 + MKKK_P / K2 + MKKK / Kse1 + MKK / Kse1 + MKK_P / K6 + MKK_PP / K5)
- function_3(k3, MKKK_P, MKK, K3, MKK_P, K4) = k3 * MKKK_P * MKK / K3 / (1 + MKK / K3 + MKK_P / K4)
- function_4(k4, MKKK_P, MKK_P, K4, MKK, K3) = k4 * MKKK_P * MKK_P / K4 / (1 + MKK / K3 + MKK_P / K4)
- function_5(k5, MKK_PP, K5, MKK_P, MKK, MKKK_P, P1, K2, MKKK, Kse1, K6) = k5 * P1 * MKK_PP / K5 / (1 + MKKK_P / K2 + MKKK / Kse1 + MKK_PP / K5 + MKK_P / K6 + MKK / Kse1)
- function_6(k6, MKK_P, K6, MKK_PP, MKK, MKKK_P, P1, K2, MKKK, Kse1, K5) = k6 * P1 * MKK_P / K6 / (1 + MKKK_P / K2 + MKKK / Kse1 + MKK_PP / K5 + MKK_P / K6 + MKK / Kse1)
- function_7(k7, MKK_PP, MK, K7, MK_P, K8) = k7 * MKK_PP * MK / K7 / (1 + MK / K7 + MK_P / K8)
- function_8(k7, MKK_PP, MK_P, K8, MK, K7) = k7 * MKK_PP * MK_P / K8 / (1 + MK / K7 + MK_P / K8)
- function_9(k9, MK_PP, K9, MK_P, MK, P3, K10, Kse2) = k9 * P3 * MK_PP / K9 / (1 + MK_PP / K9 + MK_P / K10 + MK / Kse2)

Parameters
parameter_1 (K1) = 30; parameter_2 (K2) = 30; parameter_3 (K3) = 30; parameter_4 (K4) = 30; parameter_5 (K5) = 30; parameter_6 (K6) = 30; parameter_7 (K7) = 30; parameter_8 (K8) = 30; parameter_9 (K9) = 30; parameter_10 (K10) = 30; parameter_11 (Kse1) = 3e+51; parameter_12 (Kse2) = 3e+51